FGFR1b ligand binding and activation

Organism: Homo sapiens
Source: Reactome R-HSA-190370; GO: fibroblast growth factor receptor signaling pathway (GO:0008543)

Part of: FGFR1 ligand binding and activation

This pathway depicts the binding of an experimentally-verified range of ligands to FGFR1b. While binding affinities may vary considerably within this set, the ligands listed have been established to bring about receptor activation at their reported physiological concentrations.
Evidence (PubMed): 16597617

Steps in order:

Step 1. FGFR1b binds to FGF
In this reaction, FGF receptor in the plasma membrane binds an associating extracellular ligand, a requisite step for subsequent activation. The resulting complex consists of dimerized receptor, two ligand molecules, and heparan sulfate. NCAM and other members of the CAM protein family directly or indirectly modulate this interaction in a variety of neural tissues. The details of this interaction in vivo have not been definitively established at the molecular level, but are thought to play a central role in the regulation of the development of these tissues. Also, TGFBR3 (beta-glycan) facilitates the binding of FGF2 with its receptor FGFR1 by binding with FGF2 itself and bringing more ligands into receptor proximity (Andres et al. 1992, Knelson et al. 2013).
Inputs: 2 FGFR1b [plasma membrane] + HS [extracellular region] + 2 FGFR1b-binding FGFs [extracellular region]
Outputs: FGFR1b homodimer bound to FGF [plasma membrane]
Activators (+): HS [extracellular region] | FGF2:TGFBR3:GIPC1 [plasma membrane]
Where:
  HS = heparan sulfate
  FGFR1b-binding FGFs = any of FGF1, FGF2(143-288), FGF3, FGF10, FGF22
  FGFR1b homodimer bound to FGF = complex of HS, FGFR1b homodimer, 2 FGFR1b-binding FGFs
  FGFR1b homodimer = complex of 2 FGFR1b
  FGF2:TGFBR3:GIPC1 = complex of FGF2:TGFBR3, GIPC1
  FGF2:TGFBR3 = complex of FGF2(143-288), TGFBR3_mem
Evidence (PubMed): 15863029, 24216509, 7917292, 12791257, 16709412, 16597617, 1556106, 16045455
Follows, from another pathway: Expression of FGF2 (in POU5F1 (OCT4), SOX2, NANOG activate genes related to proliferation)
Followed by: step 2

Step 2. Autocatalytic phosphorylation of FGFR1b
Studies have mapped 8 tyrosine residues in the cytoplasmic domain of FGFR1 that are important for signaling. Autophosphorylation of residues 653 and 654, located in the activation loop of the kinase, is necessary to maintain the receptor in the active state. Phosphorylation of other tyrosine residues by the intrinsic protein tyrosine kinase activity of the activated receptor creates binding sites on its cytoplasmic tail for membrane bound docking proteins to gather intracellular signaling mediators.
Inputs: FGFR1b homodimer bound to FGF [plasma membrane] + 16 ATP [cytosol]
Outputs: 16 ADP [cytosol] + Activated FGFR1b homodimer [plasma membrane]
Catalysed by: FGFR1b homodimer bound to FGF [plasma membrane], protein tyrosine kinase activity (EC 2.7.10.2)
Where:
  Activated FGFR1b homodimer = complex of HS, p-8Y-FGFR1b dimer, 2 FGFR1b-binding FGFs
  p-8Y-FGFR1b dimer = complex of 2 p-8Y-FGFR1b
  p-8Y-FGFR1b: with O4'-phospho-L-tyrosine at 463, O4'-phospho-L-tyrosine at 583, O4'-phospho-L-tyrosine at 585, O4'-phospho-L-tyrosine at 653, O4'-phospho-L-tyrosine at 654, O4'-phospho-L-tyrosine at 730, O4'-phospho-L-tyrosine at 766, O4'-phospho-L-tyrosine at 776
Evidence (PubMed): 8622701, 1379698, 1656221, 16507368
Leads on, in another pathway, to: Activated FGFR1 binds FRS3 (in FRS-mediated FGFR1 signaling); Activated FGFR1 binds FLRT1,2,3 (in Downstream signaling of activated FGFR1); Activated FGFR1 binds PLCG1 (in Phospholipase C-mediated cascade: FGFR1); Activated FGFR1 binds FRS2 (in FRS-mediated FGFR1 signaling); Activated FGFR1 binds SHC1 (in SHC-mediated cascade:FGFR1)

Participating genes (8): FGF1, FGF10, FGF2, FGF22, FGF3, FGFR1, GIPC1, TGFBR3